Murein tetrapeptide carboxypeptidase (ldcA, PA1818); also called LD-carboxypeptidase A, Muramoyltetrapeptide carboxypeptidase

Organism: Pseudomonas aeruginosa PAO1
Location: Cytoplasm
General function: cellular amino acid metabolic process
Specific function: catalytic activity, carboxy-lyase activity, pyridoxal phosphate binding

Metabolites:
1,6-Anhydrous-N-Acetylmuramyl-tetrapeptide; 1,6-Anhydrous-N-Acetylmuramyl-tripeptide; D-Alanine; GlcNAc-MurNAc-L-alanyl-gamma-D-glutamyl-meso-diaminopimelyl-D-alanine; L-Ala-gamma-D-Glu-Dap; L-Alanine; L-alanine-D-glutamate-meso-2,6-diaminoheptanedioate; L-Alanine-D-glutamate-meso-2,6-diaminoheptanedioate-D-alanine; N-Acetyl-D-glucosamine(anhydrous)N-Acetylmuramyl-tetrapeptide; N-Acetyl-D-glucosamine(anhydrous)N-Acetylmuramyl-tripeptide; UDP-N-Acetylmuramoyl-L-alanyl-D-glutamyl-meso-2,6-diaminoheptanedioate; UDP-N-Acetylmuramoyl-L-alanyl-D-glutamyl-meso-2,6-diaminoheptanedioate-D-alanine; Water

Gene Ontology:
Component: cytoplasm
Function: catalytic activity; carboxy-lyase activity; pyridoxal phosphate binding
Process: cellular amino acid metabolic process